Pathway: AMP biosynthesis via salvage pathway
Organism: Ruegeria pomeroyi (strain ATCC 700808 / DSM 15171 / DSS-3) (Silicibacter pomeroyi)

Class: Purine metabolism

Sub-pathway: AMP from adenine
Step 1 of 1: Adenine phosphoribosyltransferase, gene apt (SPO3066), UniProt Q5LNY7, EC 2.4.2.7
  AMP + diphosphate = 5-phospho-alpha-D-ribose 1-diphosphate + adenine [RHEA:16609]
  Location: Cytoplasm
  Function: Catalyzes a salvage reaction resulting in the formation of AMP, that is energically less costly than de novo synthesis.
  Evidence for the pathway: by sequence model
